2-tert-butyl-4-methylphenol
organism not stated, Comparative Toxicogenomics Database, MeSH C054527

Interactions in context:
- 2-tert-butyl-4-methylphenol inhibits the reaction [1-hydroxyethyl radical results in decreased activity of CAT protein] (PMID 10600175)
